Sterol precursor(s) lead to Upc2-facilitated induction of Set4 to repress genes required for antifungal drug resistance and sterol homeostasis under hypoxic conditions
A Novel Sterol-Signaling Pathway Governs Azole Antifungal Drug Resistance and Hypoxic Gene Repression in Saccharomyces cerevisiae. Nina D. Serratore, et al. Genetics. 2018 Mar;208(3):1037-1055. PMC5844321, F9

Sterol precursor(s) lead to Upc2-facilitated induction of Set4 to repress genes required for antifungal drug resistance and sterol homeostasis under hypoxic conditions. (A) Model under hypoxia: Sterol-facilitated induction of Set4 by Upc2 mediates repression of ERG genes by association with the transcriptional repressors Hap1 and Tup1 to block the function of the transcriptional activator, Upc2. Hap1 under hypoxic conditions is heme independent and is considered a transcriptional repressor. Activation of ERG genes by Upc2 is blocked by the presence of Set4 and Hap1 as indicated by the inhibitory symbol. S288C strains expressing the hap1–Ty1 gene fusion partially repress ERG gene expression; whereas yeast strains expressing HAP1 will fully repress ERG genes. (B) Model under azole drug treatment: Sterol-facilitated induction of Set4 by Upc2 mediates repression of genes involved in azole resistance and likely associates with a transcriptional repressor (T.R.) to block a transcriptional activator (T.A.). Under azole treatment, ERG genes are Set4 independent but are activated by Upc2, Hap1heme, and coactivators. Hap1 under aerobic conditions is bound to heme and is considered a transcriptional activator.

Text mining of the figure suggests these Homo sapiens genes: HAP1, ERG, UBQLN3
